Fenchyl alcohol (cpd01565) in ModelSEED biochemistry

formula C10H18O, charge 0, mass 154.0; SMILES CC1(C)[C@@H]2CC[C@@](C)(C2)[C@@H]1O; InChIKey IAIHUHQCLTYTSF-MRTMQBJTSA-N

Synonyms: (-)-endo-fenchol; (-)-alpha-Fenchyl alcohol; (-)-endo-Fenchol; (1S,2-endo)-1,3,3-trimethylnorbornan-2-ol; (1S,2S,4R)-1,3,3-trimethylbicyclo[2.2.1]heptan-2-ol; (1S,2S,4R)-endo-fenchol; 1,3,3-trimethyl-2-norbornanol; 2-Fenchanol

KEGG C02344; MetaCyc CPD-685; ChEBI 15405

Formed in:
- H2O + Geranyldiphosphate <=> PPi + Fenchyl alcohol (rxn01467, EC 4.2.3.10)
- beta-fenchene => Fenchyl alcohol (rxn21597)
- NADPH + Decanal => NADP + 3 H+ + Fenchyl alcohol (rxn36078, EC 1.1.1.71)
- NADH + Decanal => NAD + 3 H+ + Fenchyl alcohol (rxn36079, EC 1.1.1.71)
Consumed in:
- NAD + Fenchyl alcohol <=> NADH + H+ + Fenchone (rxn16830, EC 1.1.1.322)
- NADP + Fenchyl alcohol <=> NADPH + H+ + Fenchone (rxn16831, EC 1.1.1.322)
- Fenchyl alcohol <=> H2O + alpha-fenchene (rxn21596)
- Fenchyl alcohol + NAD-P-OR-NOP <=> H+ + D-fenchone + NADH-P-OR-NOP (rxn23270, EC 1.1.1.-, 1.1.1.322)
- NADP + Fenchyl alcohol <=> NADPH + H+ + 4-isopropylcyclohexenecarbaldehyde (rxn35892, EC 1.1.1.71)
- NAD + Fenchyl alcohol <=> NADH + H+ + 4-isopropylcyclohexenecarbaldehyde (rxn35893, EC 1.1.1.71)
- NADP + H+ + Fenchyl alcohol <=> NADPH + (R)-(+)-Citronellal (rxn35957, EC 1.1.1.71)
- NAD + H+ + Fenchyl alcohol <=> NADH + (R)-(+)-Citronellal (rxn35958, EC 1.1.1.71)
- NADP + H+ + Fenchyl alcohol <=> NADPH + (S)-(-)-Citronellal (rxn36076, EC 1.1.1.71)
- NAD + H+ + Fenchyl alcohol <=> NADH + (S)-(-)-Citronellal (rxn36077, EC 1.1.1.71)
- NADP + Fenchyl alcohol <=> NADPH + H+ + Geranial (rxn36080, EC 1.1.1.71)
- NAD + Fenchyl alcohol <=> NADH + H+ + Geranial (rxn36081, EC 1.1.1.71)
- NADP + Fenchyl alcohol <=> NADPH + H+ + D-fenchone (rxn37172, EC 1.1.1.-)
- NAD + Fenchyl alcohol <=> NADH + H+ + D-fenchone (rxn37173, EC 1.1.1.-)
- NAD + Fenchyl alcohol <=> NADH + H+ + (1S,4R)-fenchone (rxn50064)
- NADP + Fenchyl alcohol <=> NADPH + H+ + (1S,4R)-fenchone (rxn50065)